(4E,9R,11R)-9,11-dihydroxy-29-(4-hydroxyphenyl)-2,4-dimethyl-3-oxononacos-4-enoate (cpd31507) in ModelSEED biochemistry

formula C37H61O6, charge -1, mass 601.885; SMILES C/C(=C\CCC[C@@H](O)C[C@H](O)CCCCCCCCCCCCCCCCCCc1ccc(O)cc1)C(=O)C(C)C(=O)[O-]; InChIKey NOPRQTLTRNMTGN-KSDHXHIXSA-M

Synonyms: C37-phenolcarboxyphthiodiolenone

MetaCyc CPD-18671

Formed in:
- H2O + C37-phenolcarboxyphthiodiolenone-PpsAE <=> H+ + ACP + (4E,9R,11R)-9,11-dihydroxy-29-(4-hydroxyphenyl)-2,4-dimethyl-3-oxononacos-4-enoate (rxn48428)
Consumed in:
- H+ + (4E,9R,11R)-9,11-dihydroxy-29-(4-hydroxyphenyl)-2,4-dimethyl-3-oxononacos-4-enoate => CO2 + (4E,9R,11R)-9,11-dihydroxy-29-(4-hydroxyphenyl)-4-methylnonacos-4-en-3-one (rxn43571)